st3gal1 (ZFIN:ZDB-GENE-060321-1)
Organism: Danio rerio
Type: Gene Ontology causal activity model

Annotated activities:
- st3gal1 has beta-galactoside (CMP) alpha-2,3-sialyltransferase activity [PMID 15843597]